hypothetical protein (PA1752)

Organism: Pseudomonas aeruginosa PAO1
Location: Cytoplasmic
General function: pantothenate biosynthetic process, oxidation-reduction process
Specific function: 2-dehydropantoate 2-reductase activity, oxidoreductase activity, oxidoreductase activity, acting on the CH-OH group of donors, NAD or NADP as acceptor, coenzyme binding, NADP binding